Caption: The proposed therapeutic strategy to overcome cisplatin resistance in OC.
Paper: Combination of Niraparib, Cisplatin and Twist Knockdown in Cisplatin-Resistant Ovarian Cancer Cells Potentially Enhances Synthetic Lethality through ER-Stress Mediated Mitochondrial Apoptosis Pathway. Entaz Bahar, et al. Int J Mol Sci. 2021 Apr;22(8):3916. PMC8070209, F11
Pathway figure: Proposed therapeutic strategy to overcome cisplatin resistance in OC
